Possible Homo sapiens genes, matched automatically to the figure's text: HGF, GAB1, GRB2, TSC1, TSC2, FOXO1, MTOR

Caption: The BRAF/MAPK pathway. The RAF/MEK/ERK pathway is a critical signaling pathway in the cell that plays a pivotal role in various cellular processes, including cell proliferation and metastasis. This pathway is often initiated by receptor tyrosine kinases (RTKs) and involves several key proteins, such as GAB1, GRB2, RAF, MEK, and ERK
Paper: The evolution of BRAF-targeted therapies in melanoma: overcoming hurdles and unleashing novel strategies. Saber Imani, et al. Front Oncol. 2024;14(NA). PMC11582033, F2
Pathway figure: BRAF/MAPK pathway
